Published model iCB925: genome-scale metabolic model of an organism that the file does not name

The model has 938 reactions, 881 metabolites and 926 genes. Metabolites by compartment: cytoplasm 821, extracellular 60.
The model file names no subsystems; reactions are grouped by the subsystem or pathway that their identifiers have in BiGG, VMH, KEGG or MetaCyc, so a group may be only a fragment of its pathway.

Subsystems (reactions, genes):
- Reactions with no subsystem: 249, 235
- Cofactor and Prosthetic Group Biosynthesis: 82, 93
- Nucleotide Salvage Pathway: 76, 54
- Transport: 65, 179
- Alternate Carbon Metabolism: 62, 92
- Arginine and proline metabolism: 26, 30
- Cell Envelope Biosynthesis: 21, 34
- Exchange and demand reactions: 19, 0
- Purine and Pyrimidine Biosynthesis: 18, 20
- Tyrosine, Tryptophan, and Phenylalanine Metabolism: 18, 25
- Glycolysis / Gluconeogenesis: 16, 34
- Methionine Metabolism: 16, 23
- Valine, leucine, and isoleucine metabolism: 15, 17
- Threonine and Lysine Metabolism: 15, 20
- Pentose phosphate pathway: 11, 28
- Folate Metabolism: 11, 10
- Galactose metabolism: 10, 9
- Membrane Lipid Metabolism: 10, 9
- Histidine metabolism: 10, 16
- Cysteine Metabolism: 9, 13
- Pyruvate metabolism: 7, 17
- Citric Acid Cycle: 7, 6
- Alanine and Aspartate Metabolism: 7, 19
- NAD Metabolism: 6, 6
- Pyrimidine synthesis: 6, 3
- Nitrogen metabolism: 5, 5
- Methylglyoxal Metabolism: 5, 7
- Glycine and Serine Metabolism: 5, 9
- Vitamins and Cofactor Biosynthesis: 4, 4
- Pyrimidine catabolism: 4, 4
- Oxidative Phosphorylation: 4, 8
- Anaplerotic Reactions: 4, 5
- Glycine, serine and threonine metabolism: 3, 3
- Tryptophan metabolism: 3, 4
- Aminosugar metabolism: 3, 5
- Methionine and cysteine metabolism: 3, 6
- Purine synthesis: 3, 3
- Nucleotide interconversion: 3, 4
- Pyrimidine metabolism: 3, 4
- Fructose and mannose metabolism: 3, 5
- Glycerophospholipid metabolism: 3, 3
- Glyoxylate Metabolism: 3, 3
- Butanoate metabolism: 2, 3
- Lysine metabolism: 2, 2
- Nucleotide Metabolism: 2, 2
- Glycerolipid metabolism: 2, 2
- Peptidoglycan biosynthesis: 2, 2
- Phenylalanine, tyrosine and tryptophan biosynthesis: 2, 3
- Porphyrin and chlorophyll metabolism: 2, 2
- Glyoxylate and dicarboxylate metabolism: 2, 3
- Folate biosynthesis: 2, 2
- Riboflavin metabolism: 2, 2
- Tetrahydrobiopterin: 2, 3
- Valine, leucine and isoleucine degradation: 2, 3
- Teichoic acid biosynthesis: 2, 2
- Glycine, serine, alanine, and threonine metabolism: 2, 2
- Glutamate metabolism: 2, 4
- Amino Acid Metabolism: 2, 3
- Central Metabolism: 2, 3
- Phenylalanine metabolism: 2, 3
- Nucleotides: 2, 3
- ATP-driven transport: 2, 39
- Selenoamino acid metabolism: 2, 4
- Vitamin B12 metabolism: 2, 2
- Thiamine metabolism: 2, 2
- Propanoate metabolism: 1, 2
- Fatty Acid Metabolism: 1, 2
- Murein Recycling: 1, 1
- Fatty Acid Degradation: 1, 2
- Pyruvate Met: 1, 1
- Stickland Reaction: 1, 1
- Zeatin biosynthesis: 1, 2
- Biomass and maintenance functions: 1, 0
- Biotin metabolism: 1, 1
- Stilbene, coumarine and lignin biosynthesis: 1, 3
- Alternate Carbon and Nitrogen source, Amines and Polyamines Metabolism: 1, 1
- Transport, Inner Membrane: 1, 31
- Cofactor and Prosthetic Group Biosynthesis, Porphyrin and Chlorophyll Metabolism: 1, 1
- Xenobiotics metabolism: 1, 2
- Fatty acid synthesis: 1, 2
- Methane metabolism: 1, 2
- Membrane bioenergetics: 1, 14
- N-Glycan biosynthesis: 1, 2
- Glutamate metabolism;Nitrogen metabolism;Arginine and proline metabolism: 1, 1
- Glutathione metabolism: 1, 2
- Amino acids and related molecules: 1, 1
- Starch and sucrose metabolism: 1, 3
- Terpenoid backbone biosynthesis: 1, 1
- Nicotinate and nicotinamide metabolism: 1, 1
- Purine metabolism: 1, 1
- Flavonoid, isoflavonoid, and polyphenol metabolism: 1, 2
- TCA cycle: 1, 1
- CoA Biosynthesis: 1, 1
- Coenzyme M Biosynthesis: 1, 1
- COA SYNTHESIS: 1, 1
- PEP-dependent transporter: 1, 3
- Urea cycle/amino group metabolism: 1, 1
- Sulfur metabolism: 1, 1
- Lysine biosynthesis: 1, 2
- Lipopolysaccharide Biosynthesis / Recycling: 1, 1
- Peptidoglycan Metabolism: 1, 1
- Aminosugars metabolism: 1, 1
- Cell wall biosynthesis: 1, 1
- Ubiquinone Biosynthesis: 1, 2

Biomass reaction biomass: 40 atp + 0.0432 carbo_met + 0.026 dna_met + 40 h2o + 0.1008 peptido_met + 0.076 plipid_met + 0.5284 protein_met + 0.0655 rna_met + 0.1106 teich_met + 0.0495 trace_met => 40 adp + 40 pi